Regulon: IscR regulon
Organism: Caulobacter crescentus CB15
Source: RegPrecise 3
Regulator type: Transcription factor
Regulation mode: activator (repressor)
Size: 1 genes in 1 operons
Method: comparative genomics reconstruction; positions are relative to the first gene's start codon
Biological process: Iron-sulfur cluster biogenesis
Effector: Iron-sulfur cluster redox state
Regulator family: Rrf2
Regulator locus tag: CC1866
Regulog: IscR - Caulobacterales

Regulated operons:
Operon iscR
  Site: ATACTTGACCGCCGCGCTTGGTCTT at -128 (score 8.4)
  iscR (CC1866): Iron-sulfur cluster regulator IscR
